Epiboly enabled by syne2b Drer
Organism: Danio rerio
Type: Gene Ontology causal activity model

Activities:
1. activity of syne2b [PMID 34222245]
   is causally upstream of or within epiboly [PMID 34222245]

2. activity of syne2b [PMID 34222245]
   is causally upstream of or within actin filament organization [PMID 34222245]

Gene products: syne2b